CCDC19: innate immunity interactions
Curated in InnateDB. Organism: Homo sapiens.

CCDC19 interacts with ELAVL1 (physical association; CCDC19 rna). anti bait coimmunoprecipitation, epithelial cell, cervical cancer cell line, PMID 19322201